Rho guanine nucleotide exchange factor 40
KEGG ortholog K24316
Symbol: ARHGEF40

Functional classification
- KEGG Orthology (KO) > Brite Hierarchies > Protein families: genetic information processing > Membrane trafficking
- Membrane trafficking > Others > Rho GTPase associated proteins > Rho guanine nucleotide exchange factors (GEFs)

Genes in model organisms
- Homo sapiens (human): ARHGEF40
- Mus musculus (house mouse): Arhgef40
- Rattus norvegicus (rat): Arhgef40
- Danio rerio (zebrafish): arhgef40

Cross-references
- GO: 0005085

References
- Ren Y et al. Cloning and characterization of GEF-H1, a microtubule-associated guanine nucleotide exchange factor for Rac and Rho GTPases. J Biol Chem 273:34954-60 (1998) PMID:9857026
